STK16: innate immunity interactions
Curated in InnateDB. Organism: Homo sapiens.

- AES interacts with STK16 (physical association). two hybrid, PMID 25416956